pyrimidine deoxyribonucleotides de novo biosynthesis II (PWY-7187)

Organism: Pseudomonas aeruginosa PAO1
Source: PAMDB

Proteins:
Deoxyuridine 5'-triphosphate nucleotidohydrolase (dut, PA5321); Thymidylate kinase (tmk, PA2962); Thymidylate synthase (thyA, PA0342); probable deoxycytidine triphosphate deaminase dCTP deaminase (PA3480)

Metabolites:
Hydrogen ion; ATP; ADP; Water; Ammonium; diphosphate; dUMP; dTMP; dTDP; dCTP; UTP; dUTP; CTP; dTTP